Pathway: gluconeogenesis
Organism: Corynebacterium efficiens (strain DSM 44549 / YS-314 / AJ 12310 / JCM 11189 / NBRC 100395)

Class: Carbohydrate biosynthesis

Member: Phosphoenolpyruvate carboxykinase [GTP], gene pckG (CE2691), UniProt Q8FM16, EC 4.1.1.32
  oxaloacetate + GTP = phosphoenolpyruvate + GDP + CO2 [RHEA:10388]
  Cofactors: Mn(2+)
  Location: Cytoplasm
  Function: Catalyzes the conversion of oxaloacetate (OAA) to phosphoenolpyruvate (PEP), the rate-limiting step in the metabolic pathway that produces glucose from lactate and other precursors derived from the citric acid cycle.
  Evidence for the pathway: by sequence model
Member: Glucose-6-phosphate isomerase, gene pgi (CE0927), UniProt Q8FR39, EC 5.3.1.9
  alpha-D-glucose 6-phosphate = beta-D-fructose 6-phosphate [RHEA:11816]
  Location: Cytoplasm
  Evidence for the pathway: by sequence model
Member: Triosephosphate isomerase, gene tpiA (CE1704), UniProt Q8FT67, EC 5.3.1.1
  D-glyceraldehyde 3-phosphate = dihydroxyacetone phosphate [RHEA:18585]
  Location: Cytoplasm
  Evidence for the pathway: by sequence model
